C1a-C2a:*-*:O1a-O0
KEGG reaction class RC00034 (atom-type changes at the reaction centre, the different atoms and the matched atoms)

Substrate-product pairs:
  Formaldehyde / Methanol

Reactions:
  2 Formaldehyde + H2O <=> Formate + Methanol (R00614)
  Methanol + N,N-Dimethyl-4-nitrosoaniline <=> Formaldehyde + 4-(Hydroxylamino)-N,N-dimethylaniline (R09553)
  Methanol + 2 Ferricytochrome cL <=> Formaldehyde + 2 Ferrocytochrome cL + 2 H+ (R01146)
  Methanol + Oxygen <=> Formaldehyde + Hydrogen peroxide (R00608)
  Methanol + Hydrogen peroxide <=> Formaldehyde + 2 H2O (R00602)
  Methanol + NAD+ <=> Formaldehyde + NADH + H+ (R00605)

Pathways:
  Methane metabolism (rn00680)
  Metabolic pathways (rn01100)
  Microbial metabolism in diverse environments (rn01120)
  Carbon metabolism (rn01200)

Orthologs:
  methanol dehydrogenase [EC:1.1.1.244] (K00093)
  peroxidase [EC:1.11.1.7] (K00430)
  catalase [EC:1.11.1.6] (K03781)
  catalase-peroxidase [EC:1.11.1.21] (K03782)
  peroxiredoxin 6 [EC:1.11.1.7 1.11.1.27 3.1.1.-] (K11188)
  methanol dehydrogenase (cytochrome c) subunit 1 [EC:1.1.2.7] (K14028)
  methanol dehydrogenase (cytochrome c) subunit 2 [EC:1.1.2.7] (K14029)
  alcohol oxidase [EC:1.1.3.13] (K17066)
  formaldehyde dismutase / methanol dehydrogenase [EC:1.2.98.1 1.1.99.37] (K17067)
  formaldehyde dismutase [EC:1.2.98.1] (K17068)
  lanthanide-dependent methanol dehydrogenase [EC:1.1.2.10] (K23995)
